Pathway figure: The mevalonate pathway and synthesis of prenyl pyrophosphates
Paper: The genome of the basal agaricomycete Xanthophyllomyces dendrorhous provides insights into the organization of its acetyl-CoA derived pathways and the evolution of Agaricomycotina. Rahul Sharma, et al. BMC Genomics. 2015;16(1):233. PMC4393869, F2

Caption: The mevalonate pathway and synthesis of prenyl pyrophosphates. Gene numbers from the Xanthophyllomyces dendrorhous genome are indicated next to the enzyme name, more details are shown in Table .
